Il12a: innate immunity interactions
Curated in InnateDB. Organism: Mus musculus.

- Complex of 3 interactors (physical association; Il12a dna). competition binding, fibroblast, kidney, PMID 7911493
- Ebi3 interacts with Il12a (physical association). anti bait coimmunoprecipitation, T cell, PMID 20953201; anti bait coimmunoprecipitation, PMID 18033300
- Il12a interacts with Il23a (physical association; Il12a dna). anti tag coimmunoprecipitation, kidney cell line, PMID 11114383; affinity chromatography technology, kidney cell line, PMID 11114383; sandwich immunoassay, dendritic cell, PMID 11114383
- Il12a interacts with Irf1 (physical association; Irf1 dna, Il12a dna). unspecified method, PMID 11698437; chromatin immunoprecipitation assays, peritoneal macrophage, PMID 14568984
- Il12a interacts with Irf1 (transcriptional regulation; Il12a dna). affinity chromatography technology, macrophage, ascites, PMID 15871905; chromatin immunoprecipitation assays, macrophage, ascites, PMID 15871905
- Il12a interacts with Nfkb1 (physical association; Il12a dna). affinity chromatography technology, macrophage, ascites, PMID 15871905; electrophoretic mobility supershift assay, dendritic cell, spleen, PMID 11602633
- Il12a interacts with Rel (physical association; Il12a dna). affinity chromatography technology, macrophage, ascites, PMID 15871905; chromatin immunoprecipitation assays, macrophage, ascites, PMID 15871905; electrophoretic mobility supershift assay, dendritic cell, spleen, PMID 11602633; chromatin immunoprecipitation assay, macrophage, bone marrow, PMID 25565375
- Il12a interacts with Zfp668 (physical association; Il12a dna). chromatin immunoprecipitation assays, macrophage, ascites, PMID 15539151
- Il12a physically interacts with Nfkb1 (physical interaction; Il12a dna). chromatin immunoprecipitation assays, macrophage, bone marrow, PMID 17982049
- Il12a physically interacts with Rel (physical interaction; Il12a dna). chromatin immunoprecipitation assays, macrophage, bone marrow, PMID 17982049
- Il12a physically interacts with Zfp668 (physical interaction; Il12a dna). electrophoretic mobility shift assay, PMID 15539151
- Rela physically interacts with Il12a (physical interaction; Il12a dna). chromatin immunoprecipitation assays, macrophage, bone marrow, PMID 17982049